A drug

[Properties]
- Formula: C2736H4174N914O824S46
- Exact mass: 64487.9962
- Mol weight: 64529.17
- Type: Peptide
- Sequence: (A chain) SYQVICRDEK TQMIYQQHQS WLRPVLRSNR VEYCWCNSGR AQCHSVPVKS CSEPRCFNGG TCQQALYFSD FVCQCPEGFA GKCCEIDTRA TCYEDQGISY RGTWSTAESG AECTNWNSSA LAQKPYSGRR PDAIRLGLGN HNYCRNPDRD SKPWCYVFKA GKYSSEFCST PACSEGNSDC YFGNGSAYRG THSLTESGAS CLPWNSMILI GKVYTAQNPS AQALGLGKHN YCRNPDGDAK PWCHMLKNRR LTWEYCDVPS CSTCGLRQYS QPQFR (B chain) IKGGLFADIA SHPWQAAIFA KHRRSPGERF LCGGILISSC WILSAAHCFQ ERFPPHHLTV ILGRTYRVVP GEEEQKFEVE KYIVHKEFDD DTYDNDIALL QLKSDSSRCA QESSVVRTVC LPPADLQLPD WTECELSGYG KHEALSPFYS ERLKEAHVRL YPSSRCTSQH LLNRTVTDNM LCAGDTRSGG PQANLHDACQ GDSGGPLVCL NDGRMTLVGI ISWGLGCGQK DVPGVYTKVT NYLDWIRDNM RP (Disulfide bridge: A6-A36, A34-A43, A51-A62, A56-A73, A75-A84, A92-A173, A113-A155, A144-A168, A180-A261, A201-A243, A232-A256, B32-B48, B40-B109, B134-B209, B166-B182, B199-B227, A264-B120)

[Efficacy]
- Thrombolytic, Tissue plasminogen activator (t-PA)

[Class]
- Blood modifier agent
- DG01950  Antithrombotic agent
- DG01707  Fibrinolytic
- DG01664  Tissue plasminogen activator (t-PA)

The drug described above: Duteplase (INN)
KEGG drug D09823
Also called: Duteplase (genetical recombination) (JAN)

[Classification]
- Drug groups > Blood modifier agent > DG01950  Antithrombotic agent > DG01707  Fibrinolytic > DG01664  Tissue plasminogen activator (t-PA)

[Comment]
- recombination Tissue plasminogen activator (rt-PA) [EC:3.4.21.68]

[Cross-references]
- CAS: 120608-46-0
- PubChem: 124490562
